Relations between molecules in a Homo sapiens pathway from PathBank.
The pairs below are inferred automatically from reactions and complexes. Any citations are for those, not for the pair itself.

- ACAA2 catalyses a step that precedes the step catalysed by ACAT1 [PMID 676035, 3709573, 4721607, 7649996, 7775433, 7923814 and 14 more].
- ACAT1 catalyses a step that precedes the step catalysed by ACAA2 [PMID 676035, 3597357, 3709573, 4062874, 4721607, 7649996 and 17 more]; ACACA [PMID 5725512, 17371050, 20952656]; ACOT12 [PMID 5725512, 17371050]; DLAT [PMID 2198287, 3174635, 5725512, 9045657, 16049940, 17371050 and 2 more].
- ACOT12 catalyses a step that precedes the step catalysed by ACAT1 [PMID 5725512]; ACSS2 [PMID 6109001, 10843999, 11696000, 12623130, 15638818, 16423998 and 12 more]; DLAT.
- ACSS2 catalyses a step that precedes the step catalysed by ACACA [PMID 7732023, 9099716, 10677481, 10843999, 12623130, 16854592 and 8 more]; ACOT12, PKLR.
- Each of ACYP1, ALDH1B1 catalyses a step that precedes the step catalysed by ACSS2.
- ALDH2 catalyses a step that precedes the step catalysed by ACSS2 [PMID 10631996, 10843999]; PC.
- DLAT catalyses a step that precedes the step catalysed by ACACA, ACOT12; ACAT1 [PMID 2198287, 3174635, 5725512, 9045657, 16049940, 17371050 and 2 more].
- DLD catalyses a step that precedes the step catalysed by PDHA1, PDHB.
- GLO1 catalyses a step that precedes the step catalysed by GRHPR; HAGH [PMID 7684374, 8449929, 8550579, 9705294, 10508780, 15117945].
- GRHPR catalyses a step that precedes the step catalysed by GLO1.
- HAGH catalyses a step that precedes the step catalysed by GLO1, LDHA.
- LDHA catalyses a step that precedes the step catalysed by MDH1, ME1; PC [PMID 6548474, 9927705, 15987839]; PKLR [PMID 1296212, 2440048, 3003500, 4762917, 4797019, 4822504 and 6 more].
- LDHD catalyses a step that precedes the step catalysed by ME1, PC, PDHA1, PDHB.
- MDH1 catalyses a step that precedes the step catalysed by LDHA; ME1 [PMID 1935931, 1993674, 2775751, 3052244, 6625603, 7757881 and 10 more]; PCK1 [PMID 2981716, 6625603, 8325643, 9933076, 13438893, 15565635 and 3 more].
- ME1 catalyses a step that precedes the step catalysed by LDHA [PMID 1935931, 1993674, 1996957, 2440048, 3435492, 7757881 and 12 more]; LDHD [PMID 1993674, 11955284, 12127981]; MDH1; PC [PMID 1993674, 6548474]; PDHA1, PDHB [PMID 1993674, 12372595, 16436377]; PKLR [PMID 1296212, 1993674, 3003500, 4762917, 4797019, 4822504 and 4 more].
- PC catalyses a step that precedes the step catalysed by MDH1, PCK1, PKLR.
- PCK1 catalyses a step that precedes the step catalysed by MDH1; PKLR [PMID 1896471, 2040271, 2981716, 3126495, 8325643, 8967971 and 11 more].
- PKLR catalyses a step that precedes the step catalysed by ACACA, ME1, PC, PCK1; LDHA [PMID 1896471, 1996957, 2040271, 2440048, 3126495, 3435492 and 12 more].
- Coenzyme A is consumed under control of ACAA2, ACAT1, DLAT.
- acetaldehyde is consumed under control of ALDH1B1 [PMID 18196, 4065146, 7779080, 10631996, 18983992, 18983993 and 3 more]; ALDH2 [PMID 18196, 4065146, 8512495, 8850269, 9273829, 10631996 and 17 more].
- acetoacetyl-CoA is consumed under control of ACAA2, ACAT1, ACSS2.
- acetyl dihydrogen phosphate is consumed under control of ACYP1.
- acetyl-CoA is consumed under control of ACACA, ACOT12.
- acetic acid is consumed under control of ACSS2 [PMID 10843999].
- water is consumed under control of ALDH1B1, ALDH2, HAGH.
- hydron is consumed under control of LDHA, MDH1, ME1.
- ATP is consumed under control of ACACA, PC, PKLR.
- (R)-S-lactoylglutathione is consumed under control of GLO1, HAGH.
- NAD(+) is consumed under control of ALDH1B1, ALDH2, DLD, LDHA, MDH1.
- Each of GTP, GDP is consumed under control of PCK1.
- Each of adenosine 5'-monophosphate, diphosphate(4-), 5'-acetylphosphoadenosine is consumed under control of ACSS2.
- Each of NADPH, NADP(+) is consumed under control of ME1.
- carbon dioxide is consumed under control of ME1, PCK1.
- ADP is consumed under control of PKLR.
- glutathione is consumed under control of GLO1.
- NADH is consumed under control of LDHA, MDH1.
- methylglyoxal is consumed under control of GLO1 [PMID 7684374, 8449929, 9705294]; GRHPR.
- (R)-lactaldehyde is consumed under control of GRHPR.
- lipoamide is consumed under control of PDHA1, PDHB.
- hydrogencarbonate is consumed under control of ACACA [PMID 7732023, 9099716, 10677481, 16854592, 17223360, 18455495 and 6 more]; PC [PMID 4826475, 6548474, 9585002, 9597748, 10229653, 12437512 and 4 more].
- dihydrolipoamide is consumed under control of DLD [PMID 15355973].
- (S)-lactaldehyde is consumed under control of AKR1B1.
- oxaloacetic acid is consumed under control of MDH1, PCK1.
- (S)-malic acid is consumed under control of MDH1, ME1.
- pyruvic acid is consumed under control of LDHA, LDHD, ME1, PC, PDHA1, PDHB, PKLR.
- (R)-lactic acid is consumed under control of LDHD.
- (S)-lactic acid is consumed under control of LDHA.
- phosphoenolpyruvic acid is consumed under control of PCK1, PKLR.
- S(8)-acetyldihydrolipoamide is consumed under control of DLAT.
- Each of Coenzyme A, S(8)-acetyldihydrolipoamide is used to produce acetyl-CoA, dihydrolipoamide.
- acetaldehyde is used to produce acetic acid [PMID 224930, 10631996]; NADH, hydron.
- acetoacetyl-CoA is used to produce 5'-acetylphosphoadenosine, ATP, acetaldehyde, acetyl-CoA.
- acetyl dihydrogen phosphate is used to produce acetic acid.
- acetyl-CoA is used to produce ADP, Coenzyme A, acetic acid, malonyl-CoA, phosphoric acid.
- acetic acid is used to produce 5'-acetylphosphoadenosine.
- water is used to produce (R)-lactic acid, NADH, acetic acid, glutathione, hydron.
- hydron is used to produce (S)-lactic acid, (S)-malic acid, NAD(+), NADP(+).
- ATP is used to produce ADP, malonyl-CoA, oxaloacetic acid, phosphate(3-), phosphoenolpyruvic acid, phosphoric acid.
- (R)-S-lactoylglutathione is used to produce (R)-lactic acid, glutathione, hydron, methylglyoxal.
- NAD(+) is used to produce NADH, acetic acid, hydron, lipoamide, oxaloacetic acid, pyruvic acid.
- GTP is used to produce carbon dioxide, phosphoenolpyruvic acid; GDP [PMID 8774883, 11604548, 15780592, 17097148, 17604717, 18466115 and 2 more].
- Each of adenosine 5'-monophosphate, diphosphate(4-) is used to produce 5'-acetylphosphoadenosine, ATP, acetaldehyde.
- NADPH is used to produce (S)-malic acid, NADP(+).
- carbon dioxide is used to produce (S)-malic acid, GTP, NADP(+), oxaloacetic acid.
- ADP is used to produce ATP, pyruvic acid.
- glutathione is used to produce (R)-S-lactoylglutathione.
- NADH is used to produce (S)-lactic acid, (S)-malic acid, NAD(+).
- methylglyoxal is used to produce (R)-S-lactoylglutathione; (R)-lactaldehyde [PMID 2296157, 9823300, 12071861, 15987839].
- (R)-lactaldehyde is used to produce methylglyoxal [PMID 2296157, 15987839].
- lipoamide is used to produce S(8)-acetyldihydrolipoamide.
- hydrogencarbonate is used to produce ADP, malonyl-CoA, oxaloacetic acid, phosphate(3-), phosphoric acid.
- GDP is used to produce GTP [PMID 9853756, 11752597, 17084085]; oxaloacetic acid.
- dihydrolipoamide is used to produce NADH, hydron; lipoamide [PMID 15355973].
- NADP(+) is used to produce NADPH, carbon dioxide, hydron, pyruvic acid.
- (S)-lactaldehyde is used to produce propane-1,2-diol.
- oxaloacetic acid is used to produce (S)-malic acid, GDP, NAD(+), carbon dioxide, phosphoenolpyruvic acid.
- (S)-malic acid is used to produce NADH, NADPH, carbon dioxide, hydron, oxaloacetic acid, pyruvic acid.
- pyruvic acid is used to produce (R)-lactic acid, (S)-lactic acid, (S)-malic acid, ADP, NAD(+), NADP(+), S(8)-acetyldihydrolipoamide, oxaloacetic acid, phosphate(3-), phosphoenolpyruvic acid.
- 5'-acetylphosphoadenosine is used to produce ATP, acetic acid.
- (R)-lactic acid is used to produce pyruvic acid.
- (S)-lactic acid is used to produce NADH, hydron, pyruvic acid.
- phosphoenolpyruvic acid is used to produce ATP, GTP, oxaloacetic acid, pyruvic acid.
- Each of ACAA2, ACAT1 controls production of acetyl-CoA.
- ACACA controls production of ADP, malonyl-CoA, phosphoric acid.
- ACOT12 controls production of Coenzyme A, acetic acid.
- ACSS2 controls production of 5'-acetylphosphoadenosine, ATP, acetaldehyde, acetic acid.
- ACYP1 controls production of acetic acid.
- AKR1B1 controls production of propane-1,2-diol.
- Each of ALDH1B1, ALDH2 controls production of NADH, acetic acid, hydron.
- DLAT controls production of acetyl-CoA, dihydrolipoamide.
- DLD controls production of NADH, hydron; lipoamide [PMID 15355973].
- GLO1 controls production of (R)-S-lactoylglutathione, glutathione, methylglyoxal.
- GRHPR controls production of (R)-lactaldehyde, methylglyoxal.
- HAGH controls production of (R)-lactic acid, glutathione, hydron.
- LDHA controls production of (S)-lactic acid, NAD(+), NADH, hydron, pyruvic acid.
- LDHD controls production of (R)-lactic acid, pyruvic acid.
- MDH1 controls production of (S)-malic acid, NAD(+), NADH, hydron, oxaloacetic acid.
- ME1 controls production of (S)-malic acid, NADP(+), NADPH, carbon dioxide, hydron, pyruvic acid.
- PC controls production of ADP, oxaloacetic acid, phosphate(3-).
- PCK1 controls production of GDP, GTP, carbon dioxide, oxaloacetic acid, phosphoenolpyruvic acid.
- Each of PDHA1, PDHB controls production of S(8)-acetyldihydrolipoamide.
- PKLR controls production of ADP, ATP, phosphoenolpyruvic acid, pyruvic acid.
- Coenzyme A reacts with S(8)-acetyldihydrolipoamide, acetoacetyl-CoA.
- acetaldehyde reacts with NAD(+), water.
- acetoacetyl-CoA reacts with adenosine 5'-monophosphate, diphosphate(4-).
- acetyl-CoA reacts with ATP, hydrogencarbonate.
- water reacts with (R)-S-lactoylglutathione, NAD(+).
- hydron reacts with NADPH [PMID 11514595, 15972824]; NADH, carbon dioxide, oxaloacetic acid, pyruvic acid.
- ATP reacts with hydrogencarbonate, pyruvic acid.
- NAD(+) reacts with (S)-lactic acid, (S)-malic acid, dihydrolipoamide.
- GTP reacts with oxaloacetic acid.
- adenosine 5'-monophosphate reacts with diphosphate(4-).
- NADPH reacts with carbon dioxide, pyruvic acid.
- carbon dioxide reacts with GDP, phosphoenolpyruvic acid, pyruvic acid.
- Each of ADP, GDP reacts with phosphoenolpyruvic acid.
- glutathione reacts with methylglyoxal.
- NADH reacts with oxaloacetic acid, pyruvic acid.
- Each of lipoamide, hydrogencarbonate reacts with pyruvic acid.
- NADP(+) reacts with (S)-malic acid.
- diphosphate(4-) reacts with 5'-acetylphosphoadenosine.
- Found in complexes with one another: PDHA1, PDHB [PMID 11752427, 11795479, 14681455, 19081061, 19240034, 24534072 and 1 more].

Genes (23): ACAA2, ACACA, ACAT1, ACOT12, ACSS2, ACYP1, AKR1B1, ALDH1B1, ALDH2, DLAT, DLD, GLO1, GRHPR, HAGH, LDHA, LDHD, MDH1, ME1, PC, PCK1, PDHA1, PDHB, PKLR
Small molecules (39): (R)-S-lactoylglutathione; (R)-lactaldehyde; (R)-lactic acid; (S)-lactaldehyde; (S)-lactic acid; (S)-malic acid; 5'-acetylphosphoadenosine; ADP; ATP; Coenzyme A; GDP; GTP; NAD(+); NADH; NADP(+); NADPH; S(8)-acetyldihydrolipoamide; acetaldehyde; acetic acid; acetoacetyl-CoA; acetyl dihydrogen phosphate; acetyl-CoA; adenosine 5'-monophosphate; carbon dioxide; dihydrolipoamide; diphosphate(4-); glutathione; hydrogencarbonate; hydron; lipoamide; malonyl-CoA; methylglyoxal; oxaloacetic acid; phosphate(3-); phosphoenolpyruvic acid; phosphoric acid; propane-1,2-diol; pyruvic acid; water

Pathway: Pyruvate Dehydrogenase Complex Deficiency